Compound: 2-Oxo-5-methyl-cis-muconate
KEGG compound C07479

Properties
  Formula: C7H8O5
  Exact mass: 172.0372
  Mol weight: 172.14

Reactions
  2-Oxo-5-methyl-cis-muconate <=> 2-Hydroxy-cis-hex-2,4-dienoate + CO2 (R05374, EC 4.1.1.77)
  2-Hydroxy-5-methyl-cis,cis-muconate <=> 2-Oxo-5-methyl-cis-muconate (R05389, EC 5.3.2.6)

Pathways
  Xylene degradation (map00622)
  Metabolic pathways (map01100)
  Microbial metabolism in diverse environments (map01120)
  Degradation of aromatic compounds (map01220)

Modules
  Catechol meta-cleavage, catechol => acetyl-CoA / 4-methylcatechol => propanoyl-CoA (M00569)

Cross-references
  PubChem: 9682
  ChEBI: 1243
  NIKKAJI: J2.765.058I
